Pathway figure: Schematic presentation of the single biosynthetic pathway starting with cholesterol and leading to progesterone, its metabolites, and their main signaling mechanisms
Paper: A Role of Endogenous Progesterone in Stroke Cerebroprotection Revealed by the Neural-Specific Deletion of Its Intracellular Receptors. Xiaoyan Zhu, et al. J Neurosci. 2017 Nov 8;37(45):10998-11020. PMC6596486, F1

Caption: Schematic presentation of the single biosynthetic pathway starting with cholesterol and leading to progesterone, its metabolites, and their main signaling mechanisms. Enzymes are shown as numbers in italics next to the arrows indicating metabolic steps. Cholesterol is converted to pregnenolone inside the steroidogenic mitochondria by cytochrome P450scc (1). Carbons are numbered as shown. Pregnenolone is then converted to progesterone by the 3β-hydroxysteroid dehydrogenases (2) and progesterone to 5α-dihydroprogesterone (5α-DHP) by the 5α-reductases (3). Both progesterone and 5α-DHP bind to intracellular PRs, which regulate gene transcription inside the nucleus, but also interact with membrane-associated kinases in extranuclear compartments. The conversion of 5α-DHP to 3α,5α-THP (allopregnanolone) by the 3α-hydroxysteroid dehydrogenase (4) is a reversible reaction. In contrast to progesterone and 5α-DHP, 3α,5α-THP does not bind to PR, but is a positive modulator of GABAA receptors. The interconversion of 20-keto-pregnanes to 20α-hydroxy-pregnanes, considered as biologically inactive, is also reversible and catalyzed by a 20α-hydroxysteroid dehydrogenase (5).
